Regulon: ROX1 regulon
Organism: Saccharomyces cerevisiae S288C
Source: Gene Ontology annotations (SGD)
Regulator gene: S000006269, Rox1p

Repressed targets (14):
- ATF1 (S000005904), alcohol O-acetyltransferase: target of cis-regulatory region sequence-specific DNA binding, direct assay, PMID 10487921; target of negative regulation of transcription by RNA polymerase II, mutant phenotype, during or as part of cellular response to increased oxygen levels, PMID 10487921
- ANB1 (S000003808), translation elongation factor eIF-5A: target of negative regulation of transcription by RNA polymerase II, mutant phenotype, during or as part of cellular response to increased oxygen levels, PMID 10446242; target of negative regulation of transcription by RNA polymerase II, mutant phenotype, during or as part of cellular response to increased oxygen levels, PMID 3062365
- ROX1 (S000006269), Rox1p: target of negative regulation of transcription by RNA polymerase II, mutant phenotype, during or as part of cellular response to increased oxygen levels, PMID 10446242
- SMF3 (S000004024), putative divalent metal ion transporter SMF3: target of negative regulation of transcription by RNA polymerase II, mutant phenotype, during or as part of cellular response to increased oxygen levels, PMID 12051835
- FET4 (S000004938), Fet4p: target of negative regulation of transcription by RNA polymerase II, mutant phenotype, during or as part of cellular response to increased oxygen levels, PMID 12095998
- HEM13 (S000002451), coproporphyrinogen oxidase: target of negative regulation of transcription by RNA polymerase II, mutant phenotype, during or as part of cellular response to increased oxygen levels, PMID 1588959
- RNR4 (S000003412), ribonucleotide-diphosphate reductase subunit RNR4: target of negative regulation of transcription by RNA polymerase II, mutant phenotype, PMID 16835445
- RNR3 (S000001328), ribonucleotide-diphosphate reductase subunit RNR3: target of negative regulation of transcription by RNA polymerase II, mutant phenotype, during or as part of cellular response to increased oxygen levels, PMID 16835445
- RNR2 (S000003563), ribonucleotide-diphosphate reductase subunit RNR2: target of negative regulation of transcription by RNA polymerase II, mutant phenotype, during or as part of cellular response to increased oxygen levels, PMID 16835445
- ERG11 (S000001049), sterol 14-demethylase: target of negative regulation of transcription by RNA polymerase II, mutant phenotype, PMID 21299653
- COX5B (S000001373), cytochrome c oxidase subunit Vb: target of negative regulation of transcription by RNA polymerase II, mutant phenotype, during or as part of cellular response to increased oxygen levels, PMID 2546055; target of negative regulation of transcription by RNA polymerase II, mutant phenotype, during or as part of cellular response to increased oxygen levels, PMID 2847035
- CYC7 (S000000765), cytochrome c isoform 2: target of negative regulation of transcription by RNA polymerase II, mutant phenotype, during or as part of cellular response to increased oxygen levels, PMID 3062365
- NCP1 (S000001084), NADPH--hemoprotein reductase: target of negative regulation of transcription by RNA polymerase II, mutant phenotype, during or as part of cellular response to increased oxygen levels, PMID 9388292
- OLE1 (S000003023), stearoyl-CoA 9-desaturase: target of negative regulation of transcription by RNA polymerase II, mutant phenotype, during or as part of cellular response to increased oxygen levels, PMID 9388292
